Indiplon (USAN/INN)
KEGG drug D02640

Properties
* Formula: C20H16N4O2S
* Exact mass: 376.0994
* Mol weight: 376.43

Efficacy
* Sedative-hypnotic

Pathways of the targets
* Neuroactive ligand-receptor interaction (hsa04080)
* GABAergic synapse (hsa04727)

Class
* Neuropsychiatric agent
* DG01836  Non-benzodiazepine sedative-hypnotics

Classification
* Drug groups > Neuropsychiatric agent > DG01836  Non-benzodiazepine sedative-hypnotics
* Target-based classification of drugs > Ion channels > Ligand-gated ion channels > GABA (ionotropic) > GABR

Cross-references
* CAS: 325715-02-4
* PubChem: 17396810
* LigandBox: D02640
